Target: TNK1
Organism: Homo sapiens
Identifier: Q13470
Protein name: Non-receptor tyrosine-protein kinase TNK1

Regulation collected from pathway and interaction resources:
1. TNK1 (Non-receptor tyrosine-protein kinase TNK1) activates TNK1 [HINT, SIGNOR; PMID 10873601, 37776857, 36334623]
2. CHEK1 (Serine/threonine-protein kinase Chk1) acts on TNK1 [HPRD, PhosphoSite, iPTMnet, phosphoELM; PMID 34504101]
3. MARK1 (Serine/threonine-protein kinase MARK1) inhibits TNK1 [SIGNOR; PMID 34504101]
4. MARK2 (Serine/threonine-protein kinase MARK2) inhibits TNK1 [SIGNOR; PMID 34504101]
5. MARK3 (MAP/microtubule affinity-regulating kinase 3) inhibits TNK1 [SIGNOR; PMID 34504101]
6. MARK4 (MAP/microtubule affinity-regulating kinase 4) inhibits TNK1 [SIGNOR; PMID 34504101]
7. Phosphorylation at Tyr277 by TNK1 [SIGNOR; PMID 36334623]
8. Phosphorylation at Ser502 by MARK1 [PhosphoSite, SIGNOR; PMID 34504101]; MARK2 [SIGNOR; PMID 34504101]; MARK3 [PhosphoSite, SIGNOR; PMID 34504101]; MARK4 [PhosphoSite, SIGNOR; PMID 34504101]; CHEK1 [HPRD, PhosphoSite, phosphoELM]
9. Binding partners, no direction known: SFN [IntAct, SPIKE; PMID 15778465, 36931259]; YWHAE [HINT, IntAct; PMID 25852190, 32707033, 36931259]

Intercellular roles and location: intracellular, receptor, transmembrane